RNF2 mutation
KEGG variant 6045v1, Homo sapiens
Type: Loss of function
Gene: RNF2  ring finger protein 2

[Variations]
mutations; OmimVar: 608985

[Networks]
Epigenetic regulation by Polycomb complexes (nt06523)

[Diseases]
Luo-Schoch-Yamamoto syndrome (H02587)

[References]
Luo X et al. Rare deleterious de novo missense variants in Rnf2/Ring2 are associated with a neurodevelopmental disorder with unique clinical features. Hum Mol Genet 30:1283-1292 (2021) PMID:33864376
